MNXR106325: Utilized transport

Reaction: (R)-carnitine [side 1] + (8Z,11Z,14Z)-eicosatrienoate [side 2] = (R)-carnitine [side 2] + (8Z,11Z,14Z)-eicosatrienoate [side 1]
Mass and charge balanced. Transport between compartments.
Compounds:
- (R)-carnitine (MNXM1105737; chebi:16347), C7H15NO3, charge 0, SMILES C[N+](C)(C)C[C@H](O)CC(=O)[O-]
- (8Z,11Z,14Z)-eicosatrienoate (MNXM1370278; chebi:71589), C20H33O2, charge -1, SMILES CCCCC/C=C\C/C=C\C/C=C\CCCCCCC(=O)[O-]

The same reaction in each source database:
- BiGG r2515 (Utilized transport): Dihomo-gamma-linolenic acid (n-6) [cytosol] + L-Carnitine [endoplasmic reticulum] = L-Carnitine [cytosol] + Dihomo-gamma-linolenic acid (n-6) [endoplasmic reticulum]
